iron-sulfur cluster assembly (GO:0016226) and iron-sulfur cluster export from the mitochondrion (GO:0140466)
Organism: Schizosaccharomyces pombe
Type: Gene Ontology causal activity model
Gene products: SPAC4H3.09, SPAC806.02c, aco1, aco2, aif1, arh1, atm1, cia2, cir2, dre2, etp1, fip1, fra3, fxn1, grx5, iba57, isa1, isa2, isd11, isu1, jac1, lys2, mge1, mms19, mrs3, mrs4, nar1, nbp35, nfs1, nfu1, pos5, ssc1, tah18, uvi31

Activities:
1. ferredoxin-NADP+ reductase activity, enabled by arh1 (part of mitochondrial [2Fe-2S] assembly complex) [PMID 18399988, PMID 21536008]
   input: NADPH(4-) (located in mitochondrial matrix) [PMID 18399988, PMID 21536008]
   occurs in: mitochondrial inner membrane [GO_REF:0000024]
   part of: [2Fe-2S] cluster assembly [GO_REF:0000111]
   directly positively regulates (+) step 2 (etp1 electron transfer activity) [PMID 18399988, PMID 21536008]
2. electron transfer activity, enabled by etp1 (part of mitochondrial [2Fe-2S] assembly complex) [GO_REF:0000024]
   occurs in: mitochondrial inner membrane [GO_REF:0000033, PMID 11248251]
   part of: [2Fe-2S] cluster assembly [GO_REF:0000111]
   provides input for step 16 (isu1 iron-sulfur cluster chaperone activity) [PMID 11941510, PMID 12741836, PMID 15219990, PMID 21497579]
3. activity of fra3 [GO_REF:0000015]
   input: aif1
   occurs in: mitochondrial matrix [GO_REF:0000033]
   part of: protein maturation [GO_REF:0000033]
   is causally upstream of, positive effect (+) step 26 (nfu1 4 iron, 4 sulfur cluster binding) [PMID 34660592]
4. activity of isd11 (part of mitochondrial [2Fe-2S] assembly complex) [GO_REF:0000015]
   occurs in: mitochondrial matrix [GO_REF:0000024]
   part of: [2Fe-2S] cluster assembly [GO_REF:0000111]
   is causally upstream of, positive effect (+) step 6 (nfs1 cysteine desulfurase activity) [GO_REF:0000015]
5. activity of SPAC4H3.09 (part of mitochondrial [2Fe-2S] assembly complex) [GO_REF:0000015]
   occurs in: mitochondrial matrix [GO_REF:0000024]
   part of: [2Fe-2S] cluster assembly [PMID 27540631]
   is causally upstream of, positive effect (+) step 6 (nfs1 cysteine desulfurase activity) [GO_REF:0000033]
6. cysteine desulfurase activity, enabled by nfs1 (part of mitochondrial [2Fe-2S] assembly complex) [GO_REF:0000033]
   L-cysteine zwitterion (located in mitochondrial matrix) + nfs1 => L-alanine zwitterion (located in mitochondrial matrix) [GO_REF:0000033, PMID 29097656]
   occurs in: mitochondrial matrix [GO_REF:0000024]
   part of: [2Fe-2S] cluster assembly [GO_REF:0000111]
   provides input for step 8 (nfs1 sulfur carrier activity) [GO_REF:0000033]
7. enzyme activator activity, enabled by fxn1 (part of mitochondrial [2Fe-2S] assembly complex) [GO_REF:0000024]
   occurs in: mitochondrial matrix [GO_REF:0000024]
   part of: [2Fe-2S] cluster assembly [GO_REF:0000111]
   directly positively regulates (+) step 8 (nfs1 sulfur carrier activity) [GO_REF:0000024]
8. sulfur carrier activity, enabled by nfs1 (part of mitochondrial [2Fe-2S] assembly complex) [GO_REF:0000024]
   occurs in: mitochondrial matrix [GO_REF:0000024]
   part of: [2Fe-2S] cluster assembly [GO_REF:0000002, GO_REF:0000111]
   provides input for step 16 (isu1 iron-sulfur cluster chaperone activity) [GO_REF:0000024]
9. ATPase activator activity, enabled by jac1 [PMID 26545917]
   occurs in: mitochondrion [PMID 16823372]
   part of: [2Fe-2S] cluster assembly [PMID 26545917]
   directly positively regulates (+) step 11 (ssc1 ATP-dependent protein folding chaperone) [PMID 26545917]
10. adenyl-nucleotide exchange factor activity, enabled by mge1 [GO_REF:0000033]
   occurs in: mitochondrial matrix [GO_REF:0000111]
   part of: [2Fe-2S] cluster assembly [PMID 12756240]
   directly positively regulates (+) step 11 (ssc1 ATP-dependent protein folding chaperone) [GO_REF:0000002]
11. ATP-dependent protein folding chaperone, enabled by ssc1 [GO_REF:0000002]
   occurs in: mitochondrion [PMID 16823372, PMID 2123810]
   part of: [2Fe-2S] cluster assembly [PMID 26545917]
   directly positively regulates (+) step 16 (isu1 iron-sulfur cluster chaperone activity) [PMID  26099175]
   indirectly positively regulates (+) step 17 (grx5 2 iron, 2 sulfur cluster binding) [PMID  26099175]
12. NAD+ kinase activity, enabled by pos5 [GO_REF:0000033]
   occurs in: mitochondrial matrix [GO_REF:0000024]
   output: NADPH(4-) (located in mitochondrial matrix) [GO_REF:0000033]
   part of: NADP+ biosynthetic process [GO_REF:0000033]
13. high-affinity ferrous iron transmembrane transporter activity, enabled by fip1 (part of high-affinity iron permease complex) [PMID 8995275]
   occurs in: plasma membrane [GO_REF:0000033]
   output: iron(2+) (located in cytosol) [PMID 8995275]
   part of: reductive iron assimilation [PMID 8995275]
14. iron ion transmembrane transporter activity, enabled by mrs4 [GO_REF:0000024]
   iron(2+) (located in cytosol) => iron(2+) (located in mitochondrial matrix) [GO_REF:0000024, GO_REF:0000033]
   occurs in: mitochondrial inner membrane [GO_REF:0000024]
   part of: iron import into the mitochondrion (part of iron-sulfur cluster assembly) [GO_REF:0000024]
15. ferrous iron transmembrane transporter activity, enabled by mrs3 [GO_REF:0000033]
   iron(2+) (located in cytosol) => iron(2+) (located in mitochondrial matrix) [GO_REF:0000033]
   occurs in: mitochondrial inner membrane [GO_REF:0000024]
   part of: iron import into the mitochondrion (part of iron-sulfur cluster assembly) [GO_REF:0000033]
16. iron-sulfur cluster chaperone activity, enabled by isu1 (part of mitochondrial [2Fe-2S] assembly complex) [PMID 11939799, PMID 12102630]
   input: iron(2+) (located in mitochondrial matrix) [PMID 11939799, PMID 12102630]
   occurs in: mitochondrial matrix [GO_REF:0000033]
   part of: [2Fe-2S] cluster assembly [PMID 11939799, PMID 12102630, PMID 26545917]
   provides input for step 17 (grx5 2 iron, 2 sulfur cluster binding) [PMID 11939799, PMID 12102630]
17. 2 iron, 2 sulfur cluster binding, enabled by grx5 [PMID 23615440]
   occurs in: mitochondrial matrix [GO_REF:0000033]
   output: Fe2S2 iron-sulfur cluster (located in mitochondrial matrix); Fe2S2 iron-sulfur cluster (located in mitochondrial matrix) [PMID 23615440]
   part of: [2Fe-2S] cluster assembly [PMID 23615440]
   provides input for step 20 (atm1 ABC-type iron-sulfur cluster transporter activity) [PMID 26099175]
18. activity of iron-sulfur protein [GO_REF:0000015]
   input: Fe2S2 iron-sulfur cluster (located in mitochondrial matrix)
   occurs in: mitochondrion
19. 2 iron, 2 sulfur cluster binding, enabled by mitochondrial [4Fe-4S] assembly complex (made of iba57, isa1, isa2) [PMID 34660592]
   Fe2S2 iron-sulfur cluster (located in mitochondrial matrix) => Fe4S4 iron-sulfur cluster (located in mitochondrial matrix) [PMID 11941510]
   occurs in: mitochondrial matrix [PMID 34660592]
   part of: [4Fe-4S] cluster assembly [PMID 34660592]
20. ABC-type iron-sulfur cluster transporter activity, enabled by atm1 [PMID 31040179]
   occurs in: mitochondrial inner membrane [GO_REF:0000033]
   part of: iron-sulfur cluster export from the mitochondrion [PMID 31040179]
   provides input for step 23 (cytosolic [4Fe-4S] assembly scaffold complex ATP-dependent FeS chaperone activity) [PMID 31040179]
21. NADPH-iron-sulfur [2Fe-2S] protein oxidoreductase activity, enabled by tah18 [GO_REF:0000024]
   occurs in: cytosol [GO_REF:0000033]
   part of: [4Fe-4S] cluster assembly [PMID 26099175]
   provides input for step 22 (dre2 electron transfer activity) [GO_REF:0000024]
22. electron transfer activity, enabled by dre2 [PMID 28515324]
   occurs in: cytosol [PMID 16823372]
   part of: [4Fe-4S] cluster assembly [PMID 26099175]
   is causally upstream of, positive effect (+) step 23 (cytosolic [4Fe-4S] assembly scaffold complex ATP-dependent FeS chaperone activity) [PMID 26099175]
23. ATP-dependent FeS chaperone activity, enabled by cytosolic [4Fe-4S] assembly scaffold complex (made of SPAC806.02c, nbp35) [PMID  26099175]
   occurs in: cytosol [PMID 16823372]
   output: Fe4S4 iron-sulfur cluster (located in cytosol) [PMID  26099175]
   part of: [4Fe-4S] cluster assembly [PMID 26099175]
24. iron-sulfur cluster binding, enabled by nar1 (part of cytosolic [4Fe-4S] assembly targeting complex) [GO_REF:0000024]
   input: Fe4S4 iron-sulfur cluster (located in cytosol) [GO_REF:0000024]
   occurs in: cytosol [PMID 16823372]
   part of: protein maturation [GO_REF:0000111]
   provides input for step 25 (cytosolic [4Fe-4S] assembly targeting complex iron-sulfur transferase activity) [GO_REF:0000024]
25. iron-sulfur transferase activity, enabled by cytosolic [4Fe-4S] assembly targeting complex (made of SPAC806.02c, cia2, mms19, nar1) [PMID 26099175]
   occurs in: cytosol [PMID 16823372]
   output: Fe4S4 iron-sulfur cluster (located in cytosol)
   part of: protein maturation [PMID 26099175]
26. 4 iron, 4 sulfur cluster binding, enabled by nfu1 (part of mitochondrial [4Fe-4S] assembly complex) [GO_REF:0000033]
   input: Fe4S4 iron-sulfur cluster (located in mitochondrial matrix) [GO_REF:0000033]; cir2; aco1 [PMID 27532773]; lys2 [PMID 27532773]; aco2 [PMID 27532773]
   occurs in: mitochondrial matrix [GO_REF:0000024]
   part of: protein maturation [GO_REF:0000033]
27. activity of uvi31 [GO_REF:0000015]
   occurs in: mitochondrial matrix [GO_REF:0000024]
   part of: [4Fe-4S] cluster assembly [GO_REF:0000024]